a holo [BryB polyketide synthase] (cpd48629) in ModelSEED biochemistry

formula C14H26N3O8PR2S, charge 0; SMILES *[NH2+][C@@H](COP(=O)([O-])OCC(C)(C)[C@@H](O)C(=O)NCCC(=O)NCCS)C(*)=O

MetaCyc BryB-PKS

Formed in:
- NADPH + 2 H+ + a holo [BryC polyketide synthase] + a (3E,6E,11E,13S,15R,16R)-5,13,15,16-tetrahydroxy-3,11-di(2-methoxy-2-oxoethylidene)-8,8-dimethyl-9-oxoheptadec-2,6-dienoyl-[BryB polyketide synthase] + a malonyl-[BryP acyl-carrier protein] <=> H2O + NADP + CO2 + a holo [BryB polyketide synthase] + a holo [BryP acyl-carrier protein] (rxn57487)
Consumed in:
- 2 NADPH + 2 S-Adenosyl-L-methionine + 4 H+ + a (3E,5S,7R,8R)-5,7,8-trihydroxy-3-(2-methoxy-2-oxoethylidene)nonanoyl-[BryA polyketide synthase] + a holo [BryB polyketide synthase] + 4 a malonyl-[BryP acyl-carrier protein] <=> H2O + 2 NADP + 4 CO2 + 2 S-Adenosyl-homocysteine + a holo [BryA polyketide synthase] + 4 a holo [BryP acyl-carrier protein] (rxn57880)